# Cassiamin C
KEGG compound C10308

## Properties
Formula: C30H18O8
Exact mass: 506.1002
Mol weight: 506.46

## Classification
Lipids > PK  Polyketides > PK13 Aromatic polyketides > PK1304 Anthracenes and phenanthrenes
Phytochemical compounds > Polyketides > Anthraquinones > Anthraquinone type

## Cross-references
CAS: 27567-11-9
PubChem: 12494
ChEBI: 3455
KNApSAcK: C00002800
NIKKAJI: J19.775K
